SBML model, repository egonw/lipidmaps-wp-curation: WP5181
Converted automatically from a diagram. The converter did not recognize some arrows, so a reaction below may stand for an inhibition or another kind of link.

Publication: PMID 26078196, PMID 29290500, PMID 23349544, PMID 33738905

Studies indicate there is a connection between ceramides and insulin resistance. Ceramides are accumulated in tissues due to an excessive supply of saturated fatty acids. In obese subjects, the amount of ceramides found in skeletal muscles is nearly double of healthy subjects.
Ceramides are produced mostly as a result of the sphingolipid pathway. Besides the sphingolipid pathway, ceramides are also produced by the hydrolysis of sphingomyelin with the catalysis of nSMase2.
In the cell, ceramides play a role in insulin resistance. to Ceramides inhibits the binding of PDX-1 and MAFA transcriptional factors to insulin promoter. Ceramides cause ER stress, which activates extracellular signal-regulated kinase MAPK8 and EIF2AK2. This leads to the upregulation of serine phosphorylation while downregulating tyrosine phosphorylation of IRS-1. which leads to the inhibition of recruitment and activation of PI3K. This leads to a downregulation in AKT1, an enzyme that stimulates the translocation of GLUT4. Ceramides also impair mitochondria functions and inhibit fatty acid oxidation, eventually leading to ROS and inflammation. Ceramides activate protein PP2A, which promotes the dephosphorylation of AKT1. PKCζ is also activated by ceramides to inhibit the activity of AKT1.
Moreover, Palmitoyl-CoA downregulates the phosphorylation of AMPK, which leads to the increase of ER stress in the cell and decreases in fatty acid oxidation.
On the other hand, Oleic Acid inhibits the downregulation of AMPK caused by Palmitoyl-CoA. Oleic Acid also increases the expression of CPT1B, stimulating the fatty acid oxidation to reduce the inflammation in the cell.
[-:-] Unknown gpml interaction type: Receptor [STIMULATION:idf8a00e12] Invalid interaction type. [LINE:id2bff242a] Invalid interaction type. [STIMULATION:id21cf08df] Invalid interaction type. [STIMULATION:id7eb7eaa6] Invalid interaction type. [STIMULATION:id72aabc73] Invalid interaction type. [STIMULATION:id89d104c1] Invalid interaction type. [STIMULATION:id57295549] Invalid interaction type. [STIMULATION:id7cc51131] Invalid interaction type. [STIMULATION:id5bc1f579] Invalid interaction type. [STIMULATION:id199b5058] Invalid interaction type. [LINE:id8a68d7ee] Invalid interaction type. [STIMULATION:id2cd678d1] Invalid interaction type "STIMULATION" as an output from reaction. [INHIBITION:ideb6b78f8] Interaction can not connect two anchors. [DataNode:ef45a] Unknown species type: RoundedRectangle. Using Unknown [Label:e791a] Label cannot be part of reaction. Tranforming to Unknown [State:c594f] tries to override another state: pS,Point2D[1277.33,693.75] [State:d353b] tries to override another state: pY,Point2D[1296.08,699.75] [Insulin promoter:f4c54] RECTANGLE cannot be part of a complex. Skipping. [ReducedPhysicalStimulationReaction:id21cf08df] Reaction should contain only one reactant and one product. [-:-] Miriam data (PUBMED: 29290500) for id7eb7eaa6 already exists. Ignoring... [ReducedPhysicalStimulationReaction:id7eb7eaa6] Reaction should contain only one reactant and one product. [NegativeInfluenceReaction:idae287604] Reaction should contain only one reactant and one product. [-:-] Miriam data (PUBMED: 33738905) for id8475b052 already exists. Ignoring... [HeterodimerAssociationReaction:id4683a483] Reaction should contain at least 2 reactants. GraphId: id4683a483 [Complex:e0cd5] Empty element is invalid

Compartments: Insulin promoter (size 1); 
Skeletal muscle cell        (size 1); comp_2 (size 1); default (size 1)

Species
- IRS-1 [default]: symbol species_0; initial 0; UniProt P35568 IRS1
- Palmitate [default]: symbol species_1; initial 0; CHEBI:15756
- AKT1 [
Skeletal muscle cell       ]: symbol species_2; initial 0; Ensembl ENSG00000142208
- ERN1 [default]: symbol species_3; initial 0; UniProt O75460 ERN1
- CPT1B [comp_2]: symbol species_4; initial 0; UniProt Q92523 CPT1B
- a4ca5 [Insulin promoter]: symbol species_5; initial 0
- EIF2AK2 [default]: symbol species_6; initial 0; Ensembl ENSG00000055332. Eukaryotic Translation Initiation Factor 2 Alpha Kinase 2 Type your comment here
- INSR [
Skeletal muscle cell       ]: symbol species_7; initial 0; UniProt P06213 INSR
- PKCzeta [default]: symbol species_8; initial 0; UniProt Q05513 PRKCZ. Serine/threonine-protein phosphatase 2A catalytic subunit alpha isoform Type your comment here
- ER Stress [
Skeletal muscle cell       ]: symbol species_9; initial 0
- d5294 [
Skeletal muscle cell       ]: symbol species_10; initial 0
- cc2e4 [
Skeletal muscle cell       ]: symbol species_11; initial 0
- OA [
Skeletal muscle cell       ]: symbol species_12; initial 0; HMDB HMDB0000207. Oleic acid Type your comment here
- PP2A [default]: symbol species_13; initial 0; UniProt P67775 PPP2CA. Serine/threonine-protein phosphatase 2A catalytic subunit alpha isoform Type your comment here
- TRAF1 [default]: symbol species_14; initial 0; UniProt Q13077 TRAF1
- PDX1 [default]: symbol species_15; initial 0; UniProt P52945 PDX1
- IRS-2 [default]: symbol species_16; initial 0; UniProt Q9Y4H2 IRS2
- nSMase2 [
Skeletal muscle cell       ]: symbol species_17; initial 0; UniProt Q9NY59 SMPD3. Sphingomyelin phosphodiesterase 2 Type your comment here
- f9d9b [
Skeletal muscle cell       ]: symbol species_18; initial 0
- species_19 [default]: initial 0
- Sphingomyelin [
Skeletal muscle cell       ]: symbol species_20; initial 0; CHEBI:89490
- ACSL1 [
Skeletal muscle cell       ]: symbol species_21; initial 0; UniProt P33121 ACSL1. The activation is catalyzed by palmitoyl-coenzyme A synthetase Type your comment here
- AMPK [
Skeletal muscle cell       ]: symbol species_22; initial 0; UniProt Q9UGI9 PRKAG3
- IRS-1 [default]: symbol species_23; initial 0; UniProt P35568 IRS1
- PI3K [
Skeletal muscle cell       ]: symbol species_24; initial 0; UniProt P27986 PIK3R1. PI3K subunit alpha
- ROS [
Skeletal muscle cell       ]: symbol species_25; initial 0; CHEBI:26523
- TNF-alpha [default]: symbol species_26; initial 0; UniProt P01375 TNF
- Palmitate [
Skeletal muscle cell       ]: symbol species_27; initial 0; CHEBI:15756
- Oxidative stress response [comp_2]: symbol species_28; initial 0
- Fatty Acid Oxidation [comp_2]: symbol species_29; initial 0
- b54f9 [
Skeletal muscle cell       ]: symbol species_30; initial 0
- bfa23 [comp_2]: symbol species_31; initial 0
- Oleic acid [default]: symbol species_32; initial 0; HMDB HMDB0000207
- MAFA [default]: symbol species_33; initial 0; UniProt Q8NHW3 MAFA
- Insulin [default]: symbol species_34; initial 0; UniProt P01308 INS
- ceramide [
Skeletal muscle cell       ]: symbol species_35; initial 0; CHEBI:52639
- GLUT4 [
Skeletal muscle cell       ]: symbol species_36; initial 0; UniProt P14672 SLC2A4
- RPS6KB1 [
Skeletal muscle cell       ]: symbol species_37; initial 0; UniProt P23443 RPS6KB1
- IRS-2 [default]: symbol species_38; initial 0; UniProt Q9Y4H2 IRS2
- Palmitoyl-CoA [
Skeletal muscle cell       ]: symbol species_39; initial 0; CHEBI:15525
- Sphingolipid pathway [
Skeletal muscle cell       ]: symbol species_40; initial 0
- TNFR [
Skeletal muscle cell       ]: symbol species_41; initial 0; UniProt P19438 TNFRSF1A
- GLUT4 translocation [
Skeletal muscle cell       ]: symbol species_42; initial 0
- MAPK8 [default]: symbol species_43; initial 0; Ensembl ENSG00000107643
- glucose [default]: symbol species_44; initial 0; CHEBI:17234
- CD36/FAT [
Skeletal muscle cell       ]: symbol species_45; initial 0; UniProt P16671 CD36

Reactions
1. ida0702410 (catalysis): TNFR [
Skeletal muscle cell       ] => nSMase2 [
Skeletal muscle cell       ]
   PMID 33033337
2. id2bff242a: glucose [default] <=> GLUT4 [
Skeletal muscle cell       ]
3. id5bc1f579: CPT1B [comp_2] => Fatty Acid Oxidation [comp_2]
4. id2ad882c0 (biochemical reaction): d5294 [
Skeletal muscle cell       ] => cc2e4 [
Skeletal muscle cell       ]
   stimulators: RPS6KB1 [
Skeletal muscle cell       ], b54f9 [
Skeletal muscle cell       ]
   PMID 29290500
5. id989a1f67 (biochemical reaction): ceramide [
Skeletal muscle cell       ] => Sphingomyelin [
Skeletal muscle cell       ]
   PMID 33738905
6. id21cf08df: PI3K [
Skeletal muscle cell       ] => AKT1 [
Skeletal muscle cell       ]
   complete inhibitor: f9d9b [
Skeletal muscle cell       ]
   PMID 29290500, PMID 33738905
7. idcbb4b83c (biochemical reaction): Palmitate [
Skeletal muscle cell       ] => Palmitoyl-CoA [
Skeletal muscle cell       ]
   catalyst: ACSL1 [
Skeletal muscle cell       ]
   PMID 4722436
8. id8d212565 (biochemical reaction): Palmitate [default] => Palmitate [
Skeletal muscle cell       ]
   catalyst: CD36/FAT [
Skeletal muscle cell       ]
9. id56c45eff (biochemical reaction): GLUT4 [
Skeletal muscle cell       ] => GLUT4 translocation [
Skeletal muscle cell       ]
   stimulator: AKT1 [
Skeletal muscle cell       ]
   PMID 33738905
10. id1fc4543 (biochemical reaction): Oleic acid [default] => OA [
Skeletal muscle cell       ]
   catalyst: CD36/FAT [
Skeletal muscle cell       ]
11. id8a68d7ee: Insulin [default] <=> INSR [
Skeletal muscle cell       ]
12. id290e8371 (catalysis): OA [
Skeletal muscle cell       ] => CPT1B [comp_2]
   PMID 23329830
13. idf8a00e12: cc2e4 [
Skeletal muscle cell       ] => PI3K [
Skeletal muscle cell       ]
   PMID 33738905
14. id89d104c1: AMPK [
Skeletal muscle cell       ] => RPS6KB1 [
Skeletal muscle cell       ]
15. id72aabc73: ceramide [
Skeletal muscle cell       ] => PKCzeta [default]
16. id7cc51131: ceramide [
Skeletal muscle cell       ] => ER Stress [
Skeletal muscle cell       ]
17. id57295549: bfa23 [comp_2] => b54f9 [
Skeletal muscle cell       ]
18. id7eb7eaa6: Palmitoyl-CoA [
Skeletal muscle cell       ] => AMPK [
Skeletal muscle cell       ]
   complete inhibitor: OA [
Skeletal muscle cell       ]
   PMID 29290500
19. id19c8a18f: AMPK [
Skeletal muscle cell       ] => ER Stress [
Skeletal muscle cell       ]
20. idae287604: ceramide [
Skeletal muscle cell       ] => Fatty Acid Oxidation [comp_2] + ROS [
Skeletal muscle cell       ]
21. id4683a483: TNF-alpha [default] => TNFR [
Skeletal muscle cell       ]
22. idb0f0fc5f: ceramide [
Skeletal muscle cell       ] => a4ca5 [Insulin promoter]
   PMID 25814122
23. id8475b052 (biochemical reaction): Sphingomyelin [
Skeletal muscle cell       ] => ceramide [
Skeletal muscle cell       ]
   catalyst: nSMase2 [
Skeletal muscle cell       ]
   PMID 33738905
24. idb04bf414 (biochemical reaction): Palmitoyl-CoA [
Skeletal muscle cell       ] + Sphingolipid pathway [
Skeletal muscle cell       ] => ceramide [
Skeletal muscle cell       ]
25. id199b5058: AMPK [
Skeletal muscle cell       ] => CPT1B [comp_2]
   PMID 29290500
26. iddc5b3e79 (biochemical reaction): ROS [
Skeletal muscle cell       ] => Oxidative stress response [comp_2]